MNXR97295: Digalactosyl-diacylglycerol galactohydrolase (18:3(9Z,12Z,15Z)/16:4(4Z,7Z,10Z,13Z))

Reaction: D-Galactose + Monogalactosyldiacylglycerol (1-(9Z,12Z,15Z)-octadecatrienoyl,2-(4Z,7Z,10Z,13Z)-hexadecatetraenoyl, 18:3(9Z,12Z,15Z)/16:4(4Z,7Z,10Z,13Z)) = Digalactosyldiacylglycerol (1-(9Z,12Z,15Z)-octadecatrienoyl,2-(4Z,7Z,10Z,13Z)-hexadecatetraenoyl, 18:3(9Z,12Z,15Z)/16:4(4Z,7Z,10Z,13Z)) + H2O
Not balanced or not checked.
Compounds:
- D-Galactose (MNXM1364488; biggM:gal), C6H12O6, charge 0, SMILES OC[C@H]1O[C@H](O)[C@H](O)[C@@H](O)[C@H]1O
- Monogalactosyldiacylglycerol (1-(9Z,12Z,15Z)-octadecatrienoyl,2-(4Z,7Z,10Z,13Z)-hexadecatetraenoyl, 18:3(9Z,12Z,15Z)/16:4(4Z,7Z,10Z,13Z)) (MNXM146295; biggM:mgdg1839Z12Z15Z1644Z7Z10Z13Z)
- Digalactosyldiacylglycerol (1-(9Z,12Z,15Z)-octadecatrienoyl,2-(4Z,7Z,10Z,13Z)-hexadecatetraenoyl, 18:3(9Z,12Z,15Z)/16:4(4Z,7Z,10Z,13Z)) (MNXM146385; biggM:dgdg1839Z12Z15Z1644Z7Z10Z13Z)
- H2O (WATER; mnx:WATER), H2O, charge 0, SMILES [H]O[H]

The same reaction in each source database:
- BiGG DGDGGH1839Z12Z15Z1644Z7Z10Z13Z (Digalactosyl-diacylglycerol galactohydrolase (18:3(9Z,12Z,15Z)/16:4(4Z,7Z,10Z,13Z))): D-Galactose + Monogalactosyldiacylglycerol (1-(9Z,12Z,15Z)-octadecatrienoyl,2-(4Z,7Z,10Z,13Z)-hexadecatetraenoyl, 18:3(9Z,12Z,15Z)/16:4(4Z,7Z,10Z,13Z)) = Digalactosyldiacylglycerol (1-(9Z,12Z,15Z)-octadecatrienoyl,2-(4Z,7Z,10Z,13Z)-hexadecatetraenoyl, 18:3(9Z,12Z,15Z)/16:4(4Z,7Z,10Z,13Z)) + H2O H2O
